MTHFS (Homo sapiens): relations recorded in Comparative Toxicogenomics Database

MTHFS is affected by 2-methylcholine [PMID 21179406]; N(alpha)-methyl-L-tryptophan [PMID 31054353]; aflatoxin B1 [PMID 22100608, 27153756, 32234424]; all-trans-retinoic acid [PMID 33167477]; belinostat [PMID 27188386]; cadmium dichloride [PMID 21457566, 24527689]; cobalt dichloride [PMID 17553155]; copper(II) sulfate [PMID 19549813]; cyclosporin A [PMID 20106945, 25562108]; irinotecan [PMID 15956246]; methyl methanesulfonate [PMID 23649840]; ozone [PMID 35430440]; temozolomide [PMID 31758290]; tunicamycin [PMID 29453283]; valproic acid [PMID 25064622, 25979313, 29154799, 29501571].